Bordbar2011_TissueSpecific-Myocyte_MetablicNetwork (BioModels MODEL1111070002): Glycolysis/Gluconeogenesis
Organism: Homo sapiens
20 reactions and 53 genes.

1. acetyl-CoA hydrolase, mitochondrial (ACOAHm)
   Acetyl-CoA + H2O → Acetate + CoA + H+  (mitochondrion)

2. alcohol dehydrogenase, forward rxn (ethanol -> acetaldehyde) (ALCD2if)
   Ethanol + NAD+ → Acetaldehyde + H+ + NADH  (cytoplasm)
   Genes: NM_000672.2

3. aldehyde dehydrogenase (acetaldehyde, NAD) (ALDD2x), EC 1.2.1.3, 1.2.1.5
   Acetaldehyde + H2O + NAD+ → Acetate + 2 H+ + NADH  (cytoplasm)
   Genes: NM_000696.2

4. acetyl-CoA synthetase (ACS), EC 6.2.1.1
   Acetate + ATP + CoA → Acetyl-CoA + AMP + Diphosphate  (cytoplasm)
   Genes: NM_023928.2 or NM_018677.2 or NM_139274.1

5. acetyl-CoA hydrolase (ACOAH), EC 3.1.2.1
   Acetyl-CoA + H2O → Acetate + CoA + H+  (cytoplasm)
   Genes: NM_130767.2

6. Citrate lyase (ATP-requiring) (CITL2)
   ATP + Citrate + CoA → Acetyl-CoA + ADP + Oxaloacetate + Phosphate  (cytoplasm)
   Genes: NM_001096.2 or NM_198830.1

7. hexokinase (D-glucose:ATP) (HEX1), EC 2.7.1.1, 2.7.1.2
   ATP + D-Glucose → ADP + D-Glucose 6-phosphate + H+  (cytoplasm)
   Genes: NM_025130.2 or NM_033498.1 or NM_000162.2 or NM_000188.1 or NM_033507.1 or NM_033500.1 or NM_033508.1 or NM_033496.1 or NM_000189.4 or NM_002115.1 or NM_033497.1

8. glucose-6-phosphate isomerase (PGI), EC 5.3.1.9
   D-Glucose 6-phosphate ⇌ D-Fructose 6-phosphate  (cytoplasm)
   Genes: NM_000175.2

9. phosphofructokinase (PFK), EC 2.7.1.11
   ATP + D-Fructose 6-phosphate → ADP + D-Fructose 1,6-bisphosphate + H+  (cytoplasm)
   Genes: NM_002626.4 or (NM_002626.4 and NM_002627.3) or NM_000289.3 or (NM_000289.3 and NM_001002021.1) or (NM_000289.3 and NM_002626.4) or (NM_001002021.1 and NM_002627.3) or NM_001002021.1 or NM_002627.3

10. fructose-bisphosphate aldolase (FBA), EC 4.1.2.13
   D-Fructose 1,6-bisphosphate ⇌ Dihydroxyacetone phosphate + Glyceraldehyde 3-phosphate  (cytoplasm)
   Genes: NM_005165.2 or NM_184041.1 or NM_000035.2 or NM_184043.1 or NM_000034.2

11. triose-phosphate isomerase (TPI), EC 5.3.1.1
   Dihydroxyacetone phosphate ⇌ Glyceraldehyde 3-phosphate  (cytoplasm)
   Genes: NM_000365.4

12. glyceraldehyde-3-phosphate dehydrogenase (NAD) (GAPD), EC 1.2.1.12, 1.2.1.59
   Glyceraldehyde 3-phosphate + NAD+ + Phosphate ⇌ 3-Phospho-D-glyceroyl phosphate + H+ + NADH  (cytoplasm)
   Genes: NM_014364.3 or NM_002046.3

13. acylphosphatase (ACYP), EC 3.6.1.7
   3-Phospho-D-glyceroyl phosphate + H2O → 3-Phospho-D-glycerate + H+ + Phosphate  (cytoplasm)
   Genes: NM_203488.1 or NM_138448.2 or NM_001107.3

14. phosphoglycerate kinase (PGK), EC 2.7.2.3
   3-Phospho-D-glyceroyl phosphate + ADP ⇌ 3-Phospho-D-glycerate + ATP  (cytoplasm)
   Genes: NM_000291.2 or NM_138733.2

15. phosphoglycerate mutase (PGM), EC 5.4.2.1, 5.4.2.11, 5.4.2.12
   3-Phospho-D-glycerate ⇌ D-Glycerate 2-phosphate  (cytoplasm)
   Genes: NM_199186.1 or NM_002629.2 or NM_000290.2 or NM_001029891.2 or NM_001724.3

16. enolase (ENO), EC 4.2.1.11
   D-Glycerate 2-phosphate ⇌ H2O + Phosphoenolpyruvate  (cytoplasm)
   Genes: NM_001975.2 or NM_001976.2 or NM_053013.1 or NM_001428.2

17. pyruvate kinase (PYK), EC 2.7.1.40
   ADP + H+ + Phosphoenolpyruvate → ATP + Pyruvate  (cytoplasm)
   Genes: NM_181871.2 or NM_002654.3 or NM_182471.1 or NM_182470.1 or NM_000298.4

18. Diphosphoglyceromutase (DPGM), EC 5.4.2.4
   3-Phospho-D-glyceroyl phosphate ⇌ 3-Phospho-D-glycerol phosphate + H+  (cytoplasm)
   Genes: NM_001724.3 or NM_001029891.2 or NM_199186.1 or NM_002629.2 or NM_000290.2

19. Diphosphoglycerate phosphatase (DPGase)
   3-Phospho-D-glycerol phosphate + H2O → 3-Phospho-D-glycerate + Phosphate  (cytoplasm)
   Genes: NM_002629.2 or NM_001029891.2 or NM_000290.2 or NM_199186.1 or NM_001724.3

20. fructose-bisphosphatase (FBP), EC 3.1.3.11
   D-Fructose 1,6-bisphosphate + H2O → D-Fructose 6-phosphate + Phosphate  (cytoplasm)
   Genes: NM_000507.2 or NM_003837.2